quercetin glycoside biosynthesis (Arabidopsis)

Organisms with evidence: Arabidopsis thaliana col
Source: MetaCyc

Reactions in order:
1. UDP-α-D-glucose + quercetin => quercetin 7-O-glucoside + UDP + H+ (EC 2.4.1.237; RXN-8264)
   enzyme: quercetin 7-O-glucosyltransferase, gene not recorded (protein flavonol 7O-glucosyltransferase)
   enzyme: quercetin 7-O-glucosyltransferase, gene not recorded (protein flavonol 7-O-glucosyltransferase); activated by potassium cyanide, Ca2+, Mg2+; inhibited by Hg2+, N-ethylmaleimide, Cu2+, Co2+, p-hydroxymercuribenzoate, Fe2+
   enzyme: UDP-glucose:quercetin 7-O-beta-D-glucosyltransferase, gene not recorded (protein flavonol 7-O-glucosyltransferase / abscisic acid glucosyltransferase)
   enzyme: UDP-glucose:quercetin 7-O-glucosyltransferase, gene not recorded (protein flavonol 3-O-glucosyltransferase)
   enzyme: quercetin-7-O-glucosyltransferase [Allium cepa], encoded by UGT73G1 (Q7XJ50)
   enzyme: UDP-glucose:quercetin 7-O-glucosyltransferase [Arabidopsis thaliana], encoded by UGT73B2 (UGT73B2), UGT73B1 (At4g34138)
2. UDP-α-D-glucose + quercetin => UDP + quercetin-3-glucoside + H+ (EC 2.4.1.91; RXN1F-462)
   enzyme: quercetin UDP-glucosyltransferase [Arabidopsis thaliana], encoded by UGT71B1 (At3g21750)
   enzyme: quercetin 3-O-glucosyltransferase, gene not recorded (protein flavonol 3-O-glucosyltransferase); inhibited by UDP (allosteric)
   enzyme: quercetin 3-O-glucosyltransferase [Citrus x paradisi], encoded by F3OGT (C5MR71); inhibited by diethylpyrocarbonate, tetranitromethane, diacetyl, UDP (allosteric), Fe2+, 2,4-dinitrobenzenesulfonyl chloride, Zn2+, N-bromosuccinimide, Cu2+, 1-fluoro-2,4-dinitrobenzene, 5,5'-dithio-bis-2-nitrobenzoate
   enzyme: UDP-glucose:quercetin 3-O-glucosyltransferase, gene not recorded (protein flavonol 3-O-glucosyltransferase)
   enzyme: quercetin 3-O-glucosyltransferase, gene not recorded (protein flavonoid 3-O-glucosyltransferase)
   enzyme: quercetin-3-O-glucosyltransferase, gene not recorded
   enzyme: quercetin-3-O-glucosyltransferase [Allium cepa], encoded by UGT73G1 (Q7XJ50)
   enzyme: quercetin 3-O-glucosyltransferase [Rosa hybrid cultivar], encoded by UF3GT2 (A8CDW8)
   enzyme: flavonol 3-O-glucosyltransferase, gene not recorded
   enzyme: UDP-glucose:quercetin 3-O-glucosyltransferase [Arabidopsis thaliana], encoded by AT4g01070, UGT73B2 (UGT73B2)
3. UDP-α-D-glucose + quercetin-3-glucoside => quercetin 3-O-β-D-glucosyl-(1->2)-β-D-glucoside + UDP (EC 2.4.1.239; RXN-14000)
   enzyme: quercetin 3-O-glucoside 2"-glucosyltransferase, gene not recorded (protein flavonol 3-O-glucoside glucosyltransferase); inhibited by UDP (allosteric)
4. UDP-β-L-rhamnose + quercetin 3-O-β-D-glucosyl-(1->2)-β-D-glucoside => quercetin 3-O-glucosyl-(1->2)-glucoside-7-O-rhamnoside + UDP + H+ (EC 2.4.1.-; RXN-14011)
   enzyme: quercetin 3-sophoroside 7-O-rhamnosyltransferase [Arabidopsis thaliana], encoded by UGT89C1 (At1g06000)
5. UDP-α-D-glucose + quercetin-3-glucoside => quercetin-3-gentiobioside + UDP (EC 2.4.1.-; RXN-13797)
   enzyme: quercetin-3-O-glucoside 1,6-glucosyltransferase, gene not recorded (protein curcumin glucoside 1,6-glucosyltransferase); activated by (-)-methyl jasmonate
   enzyme: quercetin-3-O-glucoside 1,6-glucosyltransferase [Catharanthus roseus], encoded by UGT3 (C5NN14); activated by (-)-methyl jasmonate
   follows step 2
6. UDP-β-L-rhamnose + quercetin-3-gentiobioside => quercetin 3-O-gentiobioside-7-O-rhamnoside + UDP + H+ (EC 2.4.1.-; RXN-14012)
   enzyme: quercetin 3-gentiobioside 7-O-rhamnosyltransferase [Arabidopsis thaliana], encoded by UGT89C1 (At1g06000)
7. UDP-α-D-glucose + quercetin-3-glucoside => quercetin 3,5-O-diglucoside + UDP (EC 2.4.1.-; RXN-8265)
   no enzyme is linked to this step in the database
   follows step 2
8. UDP-β-L-rhamnose + quercetin => quercetin 3-O-rhamnoside + UDP + H+ (EC 2.4.1.-; RXN-8267)
   enzyme: UDP-L-rhamnose:quercetin 3-O-rhamnosyltransferase [Arabidopsis thaliana], encoded by UGT78D1 (At1g30530)
   follows step 1
9. UDP-α-D-glucose + quercetin 3-O-rhamnoside => quercetin 3-O-rhamnoside-7-O-glucoside + UDP (EC 2.4.1.-; RXN-8268)
   enzyme: quercetin 3-O-rhamnoside-glucosyltransferase, gene not recorded (protein UDP-glucose:flavonol-3-O-glycoside-7-O-glucosyltransferase)
   enzyme: quercetin 3-O-rhamnoside-glucosyltransferase [Arabidopsis thaliana], encoded by UGT73C6 (UGT73C6)
10. UDP-α-D-glucose + quercetin-3-glucoside => quercetin 3,7-O-diglucoside + UDP (EC 2.4.1.-; RXN-8271)
   enzyme: quercetin-3-glucoside 7-O-glucosyltransferase [Allium cepa], encoded by UGT73J1 (Q7XJ49), UGT73G1 (Q7XJ50)
   enzyme: quercetin-3-glucoside-glucosyltransferase, gene not recorded (protein flavonol 3-O-glucosyltransferase)
   enzyme: quercetin-3-glucoside-glucosyltransferase [Arabidopsis thaliana], encoded by UGT73B2 (UGT73B2)
   follows step 2
11. UDP-β-L-rhamnose + quercetin 3-O-rhamnoside => quercetin-3,7-O-dirhamnoside + UDP + H+ (EC 2.4.1.-; RXNQT-4162)
   enzyme: quercetin 3-rhamnoside 7-O-rhamnosyltransferase [Arabidopsis thaliana], encoded by UGT89C1 (At1g06000)
   follows step 8
12. UDP-β-L-rhamnose + quercetin-3-glucoside => quercetin-3-O-glucoside-7-O-rhamnoside + UDP (EC 2.4.1.-; RXNQT-4161)
   enzyme: quercetin 3-glucoside 7-O-rhamnosyltransferase [Arabidopsis thaliana], encoded by UGT89C1 (At1g06000)
   follows step 2

Genes (12): UGT73G1, UGT73B2, UGT73B1, UGT71B1, F3OGT, UF3GT2, AT4g01070, UGT89C1, UGT3, UGT78D1, UGT73C6, UGT73J1

Identifier: PWY-5321
Pathway class: Flavonol Biosynthesis
Part of: superpathway of flavones and derivatives biosynthesis
Linked pathways: quercetin -> flavonol biosynthesis
Expected taxonomic range: Brassicaceae
References: PMID 16214386, 16176136, 12900416, 16097445, 16939316, 16794327, 9112784, 16395586, 8528278, 10514319, 14697269, 11960739, 17314094

Summary:
General Background

Flavonole such as quercetin and its glycosidic derivatives (this pathway) and kaempferol/kaempferol glycoside (compare kaempferol glycoside biosynthesis (Arabidopsis)) are the major flavonoids found in Arabidopsis thaliana [PMID 10514319] [PMID 16939316]. Metabolic mutants of Arabidopsis were found to express a different profile of flavonols emphasizing the value of metabolic profiling for the exploration of the underlying pathways [Graham98].

The occurrence of the two main flavonols kaempferol and quercetin is predominant in different tissues. Quercetin appears to be the main flavonoid in seeds and kaempferol is more prominent in flowers of Arabidopsis [PMID 9112784, 8528278]. Beside the glycosylated monomeric flavonols, dimers and oligomers of flavonols have been identified in Arabidopsis which again accumulate in a spatially and temporally controlled manner that is dependent of seed development and maturation of seeds [PMID 16395586].

The biological function of flavonoids including flavonols such as UV-protection, defense and resistance against biological and non-biological agents and interacting with plant hormones [PMID 11960739] has been investigated in depth. However, flavonols also have a significant impact on human health as that they are an important component of the daily diet. Flavonols are involved in the prevention of cancer and cardiovascular diseases that have attracted researchers to reveal the causal molecular principles [PMID 16176136, 16097445].

About This Pathway

Glycosylation is one of the most widespread modifications of plant secondary metabolites that can alter properties and functions of the modified compound. 120 putative UDP-glucose: glycosyltransferases alone have been predicted from the genome of Arabidopsis but for only a few their molecular function has been verified experimentally [PMID 16214386].

The metabolic steps that generate glycosides of quercetin are catalyzed by enzymes that express broader substrate specificity and usually accept kaempferol and/or isorhamnetin to a comparable degree. In general, flavonols are preferred over flavones and flavanones [PMID 14697269] [PMID 12900416] matching the flavonoid composition found in Arabidopsis.

The glycosyltransferases acting in Arabidopsis thaliana have been demonstrated to preferentially transport sugars to the 3-OH and 7-OH position of the C and the A-ring of the flavonol, respectively. The enzymes catalyzing the 3-O and 7-O--glucosylation have been purified from Arabidopsis [Kim06a] [PMID 16794327] [PMID 14697269]. Quercetin and kaempferol-3-rhamnoside are the most abundant flavonols reported and the corresponding enzymes have been purified and characterized via a functional genomic approach just recently [PMID 12900416]. The quercetin biosynthesis as displayed reflects the currently known enzymatic steps and the results of metabolic profiling [PMID 16939316, 16395586] but some of the enzymes catalyzing the formation of e.g. quercetin-3,5-diglucoside remain to be characterized.The identification of the flavonol 7-O-rhamnosyltransferase responsible for the formation of major kaempferol and quercetin glycosides in Arabidopsis has been achieved by utilizing transcriptome expression analysis. The molecular function of the flavonol 7-O-rhamnosyltransferase (UGT89C1) was confirmed through T-DNA mutants knocked out for the UGT89C1 in which rhamnosylated flavonols could not be found in the metabolic profile. In addition, the recombinant expressed GST-fusion protein demonstrated the very specific 7-rhamnosylation for flavonol mono- and diglucosides [PMID 17314094]. The enzymes catalyzing the steps leading to the generation of the precursor compounds quercetin 3-O-sophoroside and quercetin-3-gentiobioside have not yet been identified and remain to be shown.
